Data on one enzyme class from the literature (BRENDA) (part 2 of 4)
Reaction: CO + H2O + 2 oxidized ferredoxin = CO2 + 2 reduced ferredoxin + 2 H+
Reaction and mechanism in Carboxydothermus hydrogenoformans: CO + H2O + 2 oxidized ferredoxin = CO2 + 2 reduced ferredoxin + 2 H+ (anaerobic CO dehydrogenases catalyze the reversible oxidation of CO to CO2 at a complex Ni-, Fe-, and S-containing metal center called cluster C) [Jeoung 2007]
Natural substrates and products in Carboxydothermus hydrogenoformans: CO + H2O -> CO2 + H2 [Dobbek 2001]; CO + H2O + acceptor <=> CO2 + reduced acceptor [Jeoung 2009]; CO + H2O + acceptor -> CO2 + reduced acceptor [Jeoung 2010, Inoue 2011]; CO + H2O + oxidized ferredoxin -> CO2 + reduced ferredoxin + H+ [Majumdar 2014]
Substrates and products in Carboxydothermus hydrogenoformans: CO + H2O + methyl viologen -> CO2 + reduced methyl viologen (optimal concentration of CO 5% in headspace) [Soboh 2002]; H2 + reduced methyl viologen <=> methyl viologen [Soboh 2002]; CO + H2O + acceptor <=> CO2 + reduced acceptor [Lindahl 2008, Jeoung 2007]; CO + H2O + acceptor -> CO2 + reduced acceptor [Seravalli 2008a]; CO + H2O + methyl viologen <=> CO2 + reduced methyl viologen [Seravalli 2008a]; CO + H2O + methyl viologen -> CO2 + reduced methyl viologen [Ha 2007, Inoue 2011]
Cofactors in Carboxydothermus hydrogenoformans: Ni-4Fe-5S center (active site cluster) [Ha 2007]
Metals and ions in Carboxydothermus hydrogenoformans: Nickel (carbon monoxide dehydrogenase II, enzyme contains 5 metal clusters, a [Ni-4Fe-5S] cluster appears to be the active site of CO oxidation) [Dobbek 2001]; Iron (61.5 mol nonheme iron per mol of complex) [Soboh 2002]; Nickel (3 mol per mol of complex) [Soboh 2002]; Iron ([Ni-4Fe-4S] cluster or [Ni-4Fe-5S] cluster) [Dobbek 2004]; Nickel ([Ni-4Fe-4S] cluster or [Ni-4Fe-5S] cluster) [Dobbek 2004]; Fe2+ (contains a NiFe center, called C-cluster) [Lindahl 2008]; Ni2+ (contains a NiFe center, called C-cluster) [Lindahl 2008]; Fe2+ (contains 9 Fe+ per monomer) [Seravalli 2008a]; Ni2+ (contains 0.1 Ni2+ per monomer) [Seravalli 2008a]; Fe2+ (contains one Ni-4Fe-5S cluster) [Ha 2007]; Ni2+ (contains one Ni-4Fe-5S cluster) [Ha 2007]; Fe2+ (contains a [NiFe4S5] center called cluster C) [Jeoung 2007]; Fe2+ (Ni-, Fe-, and S-containing metal center called cluster C) [Jeoung 2007]; Ni2+ (contains a [NiFe4S5] center called cluster C) [Jeoung 2007]; Ni2+ (Ni-, Fe-, and S-containing metal center called cluster C) [Jeoung 2007]; S2- (contains a [NiFe4S5] center called cluster C) [Jeoung 2007]; Fe2+ (CODHII contains iron, the active site of CODH contains a [NiFe4S4OHx] cluster known as C-cluster) [Jeoung 2009]; Ni2+ (CODHII contains nickel, the active site of CODH contains a [NiFe4S4OHx] cluster known as C-cluster) [Jeoung 2009]; Fe2+ (contains Fe2+) [Jeoung 2010]; Ni2+ (contains Ni2+) [Jeoung 2010]; Nickel (contains nickel in a NiFe3S4 cluster) [Majumdar 2014]
Activators (+) in Carboxydothermus hydrogenoformans: Ti(III)citrate (1mM for 1 min at 65°C, 45fold increase in initial activity) [Soboh 2002]; CooC proteins are ATPases involved in the incorporation of nickel into the complex active site ([Ni-4Fe-4S]) cluster of Ni,Fe-dependent carbon monoxide dehydrogenases [Jeoung 2010]
Inhibitors (-) in Carboxydothermus hydrogenoformans: CO (45% CO in headspace, 50% inhibition) [Soboh 2002]; S2- (partial inhibitor) [Lindahl 2008]; cyanide (inhibitory at 5 mM; strong competitive inhibitor) [Seravalli 2008a]; cyanide (0.075 mM, reversible, competitive inhibition of reduced CODHII with respect to the substrate carbon monoxide, which protects reduced CODHII against inhibition by cyanide, inhibited CODHII regains initial activity after a 15-25-min incubation at 70°C with dithionite or Ti(III) citrate under CO or N2, while slower and partial reactivation to 30-50% of the initial activity occurs with dithiothreitol or without reductants) [Ha 2007]; potassium cyanide (competitive inhibitor of reduced CODHII with respect to the substrate CO, inhibition of dithionite- or Ti(III) citrate-reduced CODHII by potassium cyanide is fully reversible since the enzyme can be completely reactivated, sodium sulfide has no effect on the reactivation of cyanide-inhibited CODHII in the presence of dithionite) [Ha 2007]; cyanide (slow binding inhibitor of CODH) [Jeoung 2009]; cyanide [Majumdar 2014]
Ki in Carboxydothermus hydrogenoformans: 0.0217 mM for cyanide (at 23°C, in 4 mM dithionite, and 4 mM dithiothreitol) [Ha 2007]
KM in Carboxydothermus hydrogenoformans: 0.018 mM for CO (at 70°C) [Seravalli 2008a]; 4 mM for methyl viologen (at 70°C) [Seravalli 2008a]
kcat in Carboxydothermus hydrogenoformans: 1500 s-1 for CO (at 20°C) [Seravalli 2008a]; 15900 s-1 for CO (at 70°C) [Seravalli 2008a]
Specific activity in Carboxydothermus hydrogenoformans: 14000 µmol/min/mg (carbon monoxide dehydrogenase II) [Dobbek 2001]; 5924 µmol/min/mg (pH 7.0, 70°C) [Soboh 2002]
Localisation in Carboxydothermus hydrogenoformans: membrane [Soboh 2002]
Variants in Carboxydothermus hydrogenoformans: C56A (devoid of CO oxidation activity) [Seravalli 2008a]; K563L (very low CO oxidation activity) [Seravalli 2008a]
Subunits in Carboxydothermus hydrogenoformans: dimer (2 * 62000, SDS-PAGE, enzyme) [Soboh 2002]; octamer (2 * 62000, enzyme, + electron transfer protein CooF and membrane bound [Ni-Fe] hydrogenase, six differentsubunits) [Soboh 2002]; homodimer [Lindahl 2008]; x * 70000, SDS-PAGE [Inoue 2011]
Molecular weight in Carboxydothermus hydrogenoformans: 62000 Da (2 * 62000, enzyme, + electron transfer protein CooF and membrane bound [Ni-Fe] hydrogenase, six differentsubunits) [Soboh 2002]; 62000 Da (2 * 62000, SDS-PAGE, enzyme) [Soboh 2002]; 120000 Da (gel filtration, enzyme) [Soboh 2002]; 450000 Da (gel filtration, complex) [Soboh 2002]; 70000 Da (x * 70000, SDS-PAGE) [Inoue 2011]
pH optimum in Carboxydothermus hydrogenoformans: 6.5 (both for enzyme and complex) [Soboh 2002]
Crystal structure in Carboxydothermus hydrogenoformans: carbon monoxide dehydrogenase II, hanging drop vapor diffusion, 20% 2-propanol, 20% polyethylene glycol 3000, 100 mM HEPES, pH 7.5 [Dobbek 2001]; in presence of dithiothreitol or dithionite and under an atmosphere of N2 or CO [Dobbek 2004]
Cloning in Carboxydothermus hydrogenoformans: expressed in Escherichia coli BL21(DE3) cells [Seravalli 2008a]; expressed in Escherichia coli [Jeoung 2007]; expressed in Escherichia coli Rosetta2 (DE3) cells [Inoue 2011]
Purification in Carboxydothermus hydrogenoformans: carbon monoxide dehydrogenase II [Dobbek 2001]; Ni-NTA agarose column chromatography [Seravalli 2008a]; Cosmogel His-Accept column chromatography, and gel filtration [Inoue 2011]
Natural substrates and products in Methanosarcina barkeri: CO + H2O + oxidized ferredoxin -> CO2 + reduced ferredoxin (may participate in methanogenesis by cleavage of acetate, reverse of the reaction in acetate biosynthesis) [Grahame 1987]; CO + H2O + electron acceptor -> ? (enzyme may also be involved in the formation of acetyl-CoA from methanol in methanogens) [Wood 1986]; CO + H2O + electron acceptor -> ? (the carbon monoxide dehydrogenase-corrinoid enzyme complex catalyzes the methylation of tetrahydrosarcinapterin in a reaction involving net cleavage of acetyl-CoA) [Grahame 1991]
Substrates and products in Methanosarcina barkeri: CO + H2O + 2,3,5-triphenyltetrazolium chloride -> CO2 + reduced 2,3,5-triphenyltetrazolium chloride [Grahame 1987]; CO + H2O + FAD -> CO2 + FADH2 [Grahame 1987]; CO + H2O + ferredoxin -> CO2 + reduced ferredoxin [Grahame 1987]; CO + H2O + FMN -> CO2 + FMNH2 [Grahame 1987]; CO + H2O + methyl viologen -> CO2 + reduced methyl viologen (the enzyme fails to reduce NAD+, NADP+, or 8-hydroxy-5-deazaflavin cofactor 420) [Grahame 1987]; CO + H2O + oxidized 2,3,5-triphenyltetrazolium chloride -> CO2 + reduced 2,3,5-triphenyltetrazolium chloride [Grahame 1987]; CO + H2O + oxidized ferredoxin -> CO2 + reduced ferredoxin [Grahame 1987]; CO + H2O + oxidized flavodoxin -> CO2 + reduced flavodoxin [Grahame 1987]; CO + H2O + oxidized methyl viologen -> CO2 + reduced methyl viologen [Grahame 1987]; CO + H2O + oxidized phenazine methosulfate -> CO2 + reduced phenazine methosulfate [Grahame 1987]; CO + H2O + phenazine methosulfate -> CO2 + reduced phenazine methosulfate [Grahame 1987]; enzyme fails to reduce NAD+, NADP+ or the 8-hydroxy-5-deazaflavin factor F420 [Grahame 1987]; CO + H2O + methyl viologen -> CO2 + reduced methyl viologen [Wood 1986, Krzycki 1984]; tetrahydrosarcinapterin + acetyl-SCoA + H2O <=> methyltetrahydrosarcinapterin + CO2 + CoASH (carbon monoxide dehydrogenase-corrinoid enzyme complex, enzyme complex functions in synthesis of acetyl-CoA) [Grahame 1993]; tetrahydrosarcinapterin + acetyl-SCoA + H2O -> methyltetrahydrosarcinapterin + CO2 + CoASH [Grahame 1991]
Metals and ions in Methanosarcina barkeri: Fe2+ (tightly bound by the enzyme) [Grahame 1987]; Iron (contains 15.6 mol of iron per mol of alpha2beta oligomer) [Grahame 1987]; no stimulation by MgSO4, CoCl2, NiCl2 and ZnSO4 [Grahame 1987]; Ni2+ (tightly bound by the enzyme) [Grahame 1987]; Nickel (contains 1.3 mol of nickel per mol of alpha2beta2 oligomer) [Grahame 1987]; Ni2+ (Ni is tightly bound to the enzyme and is not removed by anaerobic dialysis or gel permeation) [Krzycki 1984]; 4Fe-4S cluster (core extrusion experiments indicate 6 [4Fe-4S] clusters per tetramer, and electron paramagnetic resonance spectroscopy detects at least one of these clusters, in the reduced form) [Krzycki 1989]; the enzyme contains 30 Fe, 2 Ni, 1 Zn, and 1 Cu (per alpha 2 beta 2 enzyme) [Krzycki 1989]
Inhibitors (-) in Methanosarcina barkeri: 2,3-Butanedione [Grahame 1987]; CN- [Grahame 1987]; Glyoxaldehyde (inactivation requires enzymatic turnover; only with CO and methyl viologen as substrates) [Grahame 1987]; KCN [Grahame 1987]; dimethylglyoxime is no inhibitor, formaldehyde and acetaldehyde does not inactivate the enzyme; not inhibited by 20 mM formaldehyde or acetaldehyde [Grahame 1987]; O2 [Grahame 1987]; KCN (0.01 mM, 85% inhibition) [Krzycki 1984]
KM in Methanosarcina barkeri: 0.5 mM for 2,3,5-triphenyltetrazolium chloride (below 0.5 mM) [Grahame 1987]; 0.5 mM for 2,3,5-triphenyltetrazolium chloride (pH 7.0, 25°C) [Grahame 1987]; 7.1 mM for methyl viologen [Grahame 1987]; 7.1 mM for methyl viologen (pH 7.0, 25°C) [Grahame 1987]; 5 mM for CO (pH 7.0, 37°C) [Krzycki 1984]
Specific activity in Methanosarcina barkeri: 133.6 µmol/min/mg [Grahame 1987]; 40 µmol/min/mg [Grahame 1993]; 216 µmol/min/mg (pH 7.0, 37°C) [Krzycki 1984]
Source tissue in Methanosarcina barkeri: culture condition:acetate-grown cell [Grahame 1987, Krzycki 1984]; culture condition:ammonium malate-grown cell [Grahame 1987]
Subunits in Methanosarcina barkeri: heterotetramer (2 * 84500 + 2 * 19700, alpha2beta2, SDS-PAGE) [Grahame 1987]; tetramer (2 * 19700 + 2 * 84500, alpha2beta2, SDS-PAGE) [Grahame 1987]; oligomer (6 * 19700, alpha, + 6 * 84500, beta, + 6 * 63200, gamma, + 6 * 53000, delta, + 6 * 51400, epsilon, MW of the subunits of the carbon monoxide dehydrogenase-corrinoid enzyme complex, SDS-PAGE) [Grahame 1991]; x * 92000 + x * 18000 [Krzycki 1984]; tetramer [Krzycki 1989]
Molecular weight in Methanosarcina barkeri: 19700 Da (2 * 19700 + 2 * 84500, alpha2beta2, SDS-PAGE) [Grahame 1987]; 19700 Da (2 * 84500 + 2 * 19700, alpha2beta2, SDS-PAGE) [Grahame 1987]; 84500 Da (2 * 19700 + 2 * 84500, alpha2beta2, SDS-PAGE) [Grahame 1987]; 84500 Da (2 * 84500 + 2 * 19700, alpha2beta2, SDS-PAGE) [Grahame 1987]; 161000 Da (gel filtration) [Grahame 1987]; 161000 Da (dialyzed enzyme, gel filtration) [Grahame 1987]; 205000 Da (gradient gel electrophoresis) [Grahame 1987]; 3000000 Da (high molecular weight form exists under conditions of high ionic strength, gel filtration) [Grahame 1987]; the enzyme is part of a high molecular mass multienzyme complex that contains a corrinoid protein and carbon monoxide dehydrogenase and requires tetrahydrosarcinapterin as methyl group acceptor [Grahame 1993]; 19700 Da (6 * 19700, alpha, + 6 * 84500, beta, + 6 * 63200, gamma, + 6 * 53000, delta, + 6 * 51400, epsilon, MW of the subunits of the carbon monoxide dehydrogenase-corrinoid enzyme complex, SDS-PAGE) [Grahame 1991]; 51400 Da (6 * 19700, alpha, + 6 * 84500, beta, + 6 * 63200, gamma, + 6 * 53000, delta, + 6 * 51400, epsilon, MW of the subunits of the carbon monoxide dehydrogenase-corrinoid enzyme complex, SDS-PAGE) [Grahame 1991]; 53000 Da (6 * 19700, alpha, + 6 * 84500, beta, + 6 * 63200, gamma, + 6 * 53000, delta, + 6 * 51400, epsilon, MW of the subunits of the carbon monoxide dehydrogenase-corrinoid enzyme complex, SDS-PAGE) [Grahame 1991]; 63200 Da (6 * 19700, alpha, + 6 * 84500, beta, + 6 * 63200, gamma, + 6 * 53000, delta, + 6 * 51400, epsilon, MW of the subunits of the carbon monoxide dehydrogenase-corrinoid enzyme complex, SDS-PAGE) [Grahame 1991]; 84500 Da (6 * 19700, alpha, + 6 * 84500, beta, + 6 * 63200, gamma, + 6 * 53000, delta, + 6 * 51400, epsilon, MW of the subunits of the carbon monoxide dehydrogenase-corrinoid enzyme complex, SDS-PAGE) [Grahame 1991]; 1600000 Da (carbon monoxide dehydrogenase-corrinoid enzyme complex, gel filtration) [Grahame 1991]; 18000 Da (x * 92000 + x * 18000) [Krzycki 1984]; 92000 Da (x * 92000 + x * 18000) [Krzycki 1984]; 232000 Da [Krzycki 1984]
pH optimum in Methanosarcina barkeri: 7-9 [Grahame 1987]
pH range in Methanosarcina barkeri: 5-11 (very little activity outside this range) [Grahame 1987]
Thermal stability in Methanosarcina barkeri: CO renders the enzyme more susceptible to temperature inactivation [Grahame 1987]; 24 °C (10 min, about 30% loss of activity in presence of CO, stable in absence of CO) [Grahame 1987]; 39 °C (10 min, 45% loss of activity in presence of CO, stable in absence of CO) [Grahame 1987]; 62 °C (10 min, about 65% loss of activity in presence of CO, about 5% loss of activity in absence of CO) [Grahame 1987]; 80 °C (10 min, about 85% loss of activity in presence of CO, about 20% loss of activity in absence of CO) [Grahame 1987]; 80-104 °C (most of the activity remains after heating at 80°C, nearly complete inactivation after heating at 104°C, greater loss of activity at all temperatures when heated in presence of CO) [Grahame 1987]; 104 °C (10 min, complete loss of activity in presence or in absence of CO) [Grahame 1987]
Stability in Methanosarcina barkeri: CO renders the enzyme more susceptible to temperature inactivation [Grahame 1987]
Storage in Methanosarcina barkeri: -70°C, samples thawed under anaerobic conditions exhibits full activity even after 6 months of storage [Grahame 1987]
Oxidation stability in Methanosarcina barkeri: extremely sensitive to air, most of the enzyme activity is lost upon exposure to air for 1 min, longer incubation results in complete inactivation [Grahame 1987]; strong inhibition by oxygen, extremely sensitive, exposed to air activity is lost in less than 1 min [Grahame 1987]; Oxygen treatment results in an activity loss of 90% within 30 min. Treatment of oxygen-inactivated enzyme with CO, H2, or dithionite does not restore activity [Krzycki 1984]
Reaction and mechanism in Rhodospirillum rubrum: CO + H2O + 2 oxidized ferredoxin = CO2 + 2 reduced ferredoxin + 2 H+ (ping-pong mechanism) [Hyman 1989]; CO + H2O + 2 oxidized ferredoxin = CO2 + 2 reduced ferredoxin + 2 H+ (kinetics, oxidation state of Fe-S cluster during catalysis) [Feng 2004a]; CO + H2O + 2 oxidized ferredoxin = CO2 + 2 reduced ferredoxin + 2 H+ (mechanism, CO binding labilizes the hydroxyl bridging Ni and Fe and increases the nucleophilic tendency toward attacking Ni-bound carbonyl) [Feng 2004b]; CO + H2O + 2 oxidized ferredoxin = CO2 + 2 reduced ferredoxin + 2 H+ (mechanism, enzyme is capable of producing formate) [Heo 2002]
Substrates and products in Rhodospirillum rubrum: CO + H2O + methyl viologen -> CO2 + reduced methyl viologen [Bonam 1987, Hyman 1989, Jeon 2005]; CO + H2O + acceptor <=> CO2 + reduced acceptor [Lindahl 2008]
Metals and ions in Rhodospirillum rubrum: Iron (enzyme form I contains 7 iron and 6 sulfur per monomer) [Bonam 1987]; Iron (enzyme form II contains 9 iron and 8 sulfur per monomer) [Bonam 1987]; Nickel (enzyme form I contains 0.6 mol of nickel per mol of monomer) [Bonam 1987]; Nickel (enzyme form II contains 1.4 mol of nickel per mol of monomer) [Bonam 1987]; Zinc (enzyme form I contains 0.4 mol of zinc per mol of monomer) [Bonam 1987]; Zinc (enzyme form II contains 0.8 mol of zinc per mol of monomer) [Bonam 1987]; Iron (the enzyme contains two metal centers: a Ni-X-[4Fe-4S]2+/1+ cluster, i.e. C-center, that serves as the CO-oxidation site and a standard [Fe4S4]2+/1+ cluster, i.e. B-center, that mediates electron flow from the C-center to the external electron acceptor) [Spangler 1996]; Nickel (the enzyme contains two metal centers: a Ni-X-[4Fe-4S]2+/1+ cluster, i.e. C-center, that serves as the CO-oxidation site and a standard [4Fe-4S]2+/1+ cluster, i.e. B-center, that mediates electron flow from the C-center to the external electron acceptor, the nickel cation is proposed to be Ni2+ of the oxidized state of the C-center and in the one-electron-reduced state of the C-center, appears to strongly affect the redox behavior of the [4Fe-4S]2+/1+ component of the C-center) [Spangler 1996]; Iron (enzyme utilizes three types of Fe-S clusters: a [Ni4Fe5S] C-cluster catalyzing the CO oxidation, and 2 distinct [4Fe4S] electron-transfer sites called clusters B and D) [Craft 2002]; Iron (Fe-S cluster) [Feng 2004a]; Nickel [Feng 2004a]; Nickel (Ni-depleted enzyme is still able to produce formate) [Heo 2002]; Iron (wild-type, 8.97 mol per mol of enzyme) [Jeon 2005]; Nickel (wild-type, 0.85 mol per mol of enzyme. Analysis of activation of wild-type and mutant apo-enzymes by nickel) [Jeon 2005]; Fe2+ (contains a NiFe center, called C-cluster) [Lindahl 2008]; Ni2+ (contains a NiFe center, called C-cluster) [Lindahl 2008]
Inhibitors (-) in Rhodospirillum rubrum: CN- (CO and COS protect from inhibition; CO, CO2 and COS reverse inhibition) [Hyman 1989]; COS (rapid-equilibrium inhibitor largely competitive versus CO, uncompetitive versus methyl viologen) [Hyman 1989]; inhibition data are interpreted in terms of two binding sites for CO on CO dehydrogenase [Hyman 1989]; thionin [Feng 2004a]; Sulfide (partial) [Feng 2004b]; cyanide (potent inhibitor) [Heo 2002]; S2- (partial inhibitor) [Lindahl 2008]
Ki in Rhodospirillum rubrum: 0.0023 mM for COS (competitive inhibition vs. CO) [Hyman 1989]; 0.0158 mM for COS (noncompetitive inhibition vs. methyl viologen) [Hyman 1989]; 0.00004 mM for Sulfide (pH 7.5, 30°C) [Feng 2004b]
KM in Rhodospirillum rubrum: 0.024 mM for CO (mutant C451S, pH 7.5) [Jeon 2005]; 0.032 mM for CO (wild-type, pH 7.5) [Jeon 2005]
Specific activity in Rhodospirillum rubrum: 694 µmol/min/mg [Bonam 1987]; 12000 µmol/min/mg [Craft 2002]; 6.9 µmol/min/mg (mutant C531A, pH 7.5) [Jeon 2005]; 86.3 µmol/min/mg (mutant C451S, pH 7.5) [Jeon 2005]; 6230 µmol/min/mg (wild-type, pH 7.5) [Jeon 2005]
Localisation in Rhodospirillum rubrum: membrane [Jeon 2005]
Source tissue in Rhodospirillum rubrum: culture condition:ammonium malate-grown cell (induced with 100% CO 24 h before harvesting) [Bonam 1987]
Variants in Rhodospirillum rubrum: H265V (no CO oxidation activity in presence or absence of nickel, production of formate at same level as wild type) [Heo 2002]; C338A (complete loss of activity. Unable to grow in the dark with CO as the energy source, amount of enzyme present in membrane fraction is similar to wild-type as well as accumulation of Ni2+) [Jeon 2005]; C451A (complete loss of activity. Unable to grow in the dark with CO as the energy source, amount of enzyme present in membrane fraction is similar to wild-type as well as accumulation of Ni2+) [Jeon 2005]; C451S (1.4% of wild-type specific activity. Unable to grow in the dark with CO as the energy source, amount of enzyme present in membrane fraction is similar to wild-type as well as accumulation of Ni2+) [Jeon 2005]; C481A (unable to grow in the dark with CO as the energy source, amount of enzyme present in membrane fraction is similar to wild-type as well as accumulation of Ni2+) [Jeon 2005]; C531A (0.1% of wild-type specific activity) [Jeon 2005]
Subunits in Rhodospirillum rubrum: monomer (1 * 61800, SDS-PAGE) [Bonam 1987]; properties of enzyme in complex with protein CooF which mediates electron transfer from enzyme to the CO-induced hydrogenase [Singer 2006]; homodimer [Lindahl 2008]
Molecular weight in Rhodospirillum rubrum: 61600 Da (gel filtration) [Bonam 1987]; 61800 Da (1 * 61800, SDS-PAGE) [Bonam 1987]
pH optimum in Rhodospirillum rubrum: 8.4 (mutant C451S) [Jeon 2005]; 8.6 (wild-type) [Jeon 2005]
pH stability in Rhodospirillum rubrum: 6.5-9.5 (wild-type and mutants apo-enzymes, stable for at least 30 min within this range) [Jeon 2005]
Crystal structure in Rhodospirillum rubrum: EPR studies of enzyme in complex with protein CooF which mediates electron transfer from enzyme to the CO-induced hydrogenase, in presence and absence of nickel [Singer 2006]
Application in Rhodospirillum rubrum: analysis (assay method for enzyme in complex with protein CooF which mediates electron transfer from enzyme to the CO-induced hydrogenase based on membranes containing high levels of CO-induced hydrogenase) [Singer 2006]
Reaction and mechanism in Afipia carboxidovorans: CO + H2O + 2 oxidized ferredoxin = CO2 + 2 reduced ferredoxin + 2 H+ (mechnaism via thiocarbonate-like intermediate state) [Dobbek 2002]
Natural substrates and products in Afipia carboxidovorans: CO + H2O + electron acceptor -> CO2 + reduced electron acceptor (a proton gradient across the cytoplasmic membrane is generated by channeling the electrons formed via cytochrome b561 into a CO-insensitive respiratory chain) [Dobbek 1999]; CO + H2O + acceptor -> CO2 + reduced acceptor [Groysman 2010, Wilcoxen 2011]; CO + H2O + acceptor -> CO2 + reduced acceptor + H+ [Zhang 2010]
Substrates and products in Afipia carboxidovorans: CO + H2O + methylene blue -> CO2 + reduced methylene blue [Wilcoxen 2011, Zhang 2010]
Cofactors in Afipia carboxidovorans: flavin adenine dinucleotide (suggested from gene sequence analysis) [Schubel 1995]; molybdopterin cytosine dinucleotide (suggested from gene sequence analysis) [Schubel 1995]; flavin adenine dinucleotide [Dobbek 1999]; molybdopterin cytosine dinucleotide (cofactor is buried at the center of the L subunit) [Dobbek 1999]; molybdopterin [Dobbek 2002]; FAD (the medium subunit contains FAD) [Wilcoxen 2011]; FAD [Zhang 2010]; Fe-S center [Zhang 2010]
Metals and ions in Afipia carboxidovorans: Molybdenum (molybdopterin-cytosine dinucleotide cofactor is composed of a molybdenum ion with 2 oxo- and 1 hydroxoligand complexed by the enedithiolene group of molybdopterin) [Dobbek 1999]; copper (dinuclear heterometal [CuSMo(=O)OH] cluster in the active site) [Dobbek 2002]; Molybdenum (dinuclear heterometal [CuSMo(=O)OH] cluster in the active site) [Dobbek 2002]; Cu2+ (the enzyme contains copper) [Groysman 2010]; Fe2+ (the enzyme contains iron) [Groysman 2010]; Molybdenum (the enzyme contains molybdenum) [Groysman 2010]; Cu2+ (the native enzyme contains copper in the active site) [Wilcoxen 2011]; [2Fe-2S]-center (the small subunit contains two [2Fe-2S] centers) [Wilcoxen 2011]; copper (contains copper, essential for activity) [Zhang 2010]; Molybdenum (contains molybdenum, essential for activity) [Zhang 2010]
Inhibitors (-) in Afipia carboxidovorans: cyanide [Dobbek 2002]
KM in Afipia carboxidovorans: 0.00295 mM for methylene blue (Ag+-substituted enzyme, at pH 7.0 and 25°C) [Wilcoxen 2011]; 0.0107 mM for methylene blue (native enzyme, at pH 7.0 and 25°C) [Wilcoxen 2011]; 0.0107 mM for methylene blue (at pH 7.2 and 25°C) [Zhang 2010]
kcat in Afipia carboxidovorans: 8.2 s-1 for methylene blue (Ag+-substituted enzyme, at pH 7.2 and 25°C) [Wilcoxen 2011]; 93.3 s-1 for methylene blue (native enzyme, at pH 7.2 and 25°C) [Wilcoxen 2011]; 57.8 s-1 for methylene blue (at pH 7.2 and 25°C) [Zhang 2010]
kcat/KM in Afipia carboxidovorans: 2780 mM-1 s-1 for methylene blue (Ag+-substituted enzyme, at pH 7.2 and 25°C) [Wilcoxen 2011]; 8700 mM-1 s-1 for methylene blue (native enzyme, at pH 7.2 and 25°C) [Wilcoxen 2011]; 8700 mM-1 s-1 for methylene blue (at pH 7.2 and 25°C) [Zhang 2010]
Subunits in Afipia carboxidovorans: hexamer (L2,M2,S2, 2 * 17800 + 2 * 30200 + 2 * 88700, dimer of heterotrimers, SDS-PAGE, crystal structure) [Dobbek 1999]; heterohexamer [Wilcoxen 2011]
Molecular weight in Afipia carboxidovorans: 273500 Da (deduced from amino acid sequence) [Schubel 1995]; 17800 Da (L2,M2,S2, 2 * 17800 + 2 * 30200 + 2 * 88700, dimer of heterotrimers, SDS-PAGE, crystal structure) [Dobbek 1999]; 30200 Da (L2,M2,S2, 2 * 17800 + 2 * 30200 + 2 * 88700, dimer of heterotrimers, SDS-PAGE, crystal structure) [Dobbek 1999]; 88700 Da (L2,M2,S2, 2 * 17800 + 2 * 30200 + 2 * 88700, dimer of heterotrimers, SDS-PAGE, crystal structure) [Dobbek 1999]
pH optimum in Afipia carboxidovorans: 7.2 [Zhang 2010]
pH range in Afipia carboxidovorans: 5-10 [Zhang 2010]
Crystal structure in Afipia carboxidovorans: vapor diffusion, 800 mM KH2PO4, 800 mM NaH2PO4, 2% 2-methyl-2,4-pentanediol, 100 mM HEPES, pH 7.3 [Dobbek 1999]
Purification in Afipia carboxidovorans: Q-Sepharose column chromatography and Sephacryl S-300 gel filtration [Zhang 2010]

Enzyme: EC 1.2.7.4: anaerobic carbon-monoxide dehydrogenase.
Protein in Carboxydothermus hydrogenoformans: hydrogenogenic bacterium [Dobbek 2001]; enzyme CooS in complex with an electron transfer protein CooF and a membrane bound [Ni-Fe] hydrogenase [Soboh 2002]; studied in [Dobbek 2004, Lindahl 2008, Jeoung 2010, Majumdar 2014]; strain DSMZ 6008 [Seravalli 2008a]; strain Z-2901 (DSM 6008) [Ha 2007]; cooS2 (Q9F8A8) [Jeoung 2007, Jeoung 2009, Inoue 2011]
Names used in Carboxydothermus hydrogenoformans: CODH [Lindahl 2008, Jeoung 2010, Majumdar 2014]; CODH-II [Seravalli 2008a]; CO dehydrogenase [Ha 2007]; CODHII [Ha 2007, Jeoung 2007, Jeoung 2009]; Ni-Fe carbon monoxide dehydrogenase II [Ha 2007]; CO dehydrogenase complex II [Jeoung 2007]; CO dehydrogenase II [Jeoung 2007]; CODHase [Jeoung 2007]; Ni,Fe-CODH [Jeoung 2010]; Ni,Fe-dependent carbon monoxide dehydrogenase [Jeoung 2010]; CODH II [Inoue 2011]
Protein in Methanosarcina barkeri: studied in [Grahame 1987, Wood 1986, Grahame 1993, Grahame 1991, Krzycki 1984, Krzycki 1989]
Names used in Methanosarcina barkeri: Carbon monoxide dehydrogenase [Krzycki 1984]
Protein in Rhodospirillum rubrum: purple nonsulfur bacterium, the enzyme exists in the forms, I and II, which differ in metal content [Bonam 1987]; studied in [Spangler 1996, Hyman 1989, Craft 2002, Feng 2004a, Feng 2004b, Heo 2002, Singer 2006, Jeon 2005, Lindahl 2008]
Names used in Rhodospirillum rubrum: CODH [Lindahl 2008]
Protein in Afipia carboxidovorans: studied in [Schubel 1995, Dobbek 1999, Dobbek 2002, Groysman 2010]; coxL (P19919), coxM (P19920), coxS (P19921) (P19919 large subunit, P19920 medium subunit, P19921 small subunit) [Wilcoxen 2011, Zhang 2010]
Names used in Afipia carboxidovorans: CODH [Groysman 2010, Wilcoxen 2011, Zhang 2010]; CO dehydrogenase [Zhang 2010]

References:
[Bonam 1987] Bonam, D.; Ludden, P.W. Purification and characterization of carbon monoxide dehydrogenase, a nickel, zinc, iron-sulfur protein, from Rhodospirillum rubrum (1987), J. Biol. Chem., 262, 2980-2987.
[Grahame 1987] Grahame, D.A.; Stadtman, T.C. Carbon monoxide dehydrogenase from Methanosarcina barkeri. Disaggregation, purification, and physicochemical properties of the enzyme (1987), J. Biol. Chem., 262, 3706-3712.
[Wood 1986] Wood, H.G.; Ragsdale, S.W.; Pezacka, E. The acetyl-CoA pathway of autotrophic growth (1986), FEMS Microbiol. Rev., 39, 345-362.
[Spangler 1996] Spangler, N.J.; Lindahl, P.A.; Bandarian, V.; Ludden, P.W. Spectroelectrochemical characterization of the metal centers in carbon monoxide dehydrogenase (CODH) and nickel-deficient CODH from Rhodospirillum rubrum (1996), J. Biol. Chem., 271, 7973-7977.
[Grahame 1993] Grahame, D.A. Substrate and cofactor reactivity of a carbon monoxide dehydrogenase-corrinoid enzyme complex: stepwise reduction of iron-sulfur and corrinoid centers, the corrinoid Co2+/1+ redox midpoint potential, and overall synthesis of acetyl-CoA (1993), Biochemistry, 32, 10786-10793.
[Hyman 1989] Hyman, M.R.; Ensign, S.A.; Arp, D.J.; Ludden, P.W. Carbonyl sulfide inhibition of CO dehydrogenase from Rhodospirillum rubrum (1989), Biochemistry, 28, 6821-6826.
[Grahame 1991] Grahame, D.A. Catalysis of acetyl-CoA cleavage and tetrahydrosarcinapterin methylation by a carbon monoxide dehydrogenase-corrinoid enzyme complex (1991), J. Biol. Chem., 266, 22227-22233.
[Schubel 1995] Schubel, U.; Kraut, M.; Morsdorf, G.; Meyer, O. Molecular characterization of the gene cluster coxMSL encoding the molybdenum-containing carbon monoxide dehydrogenase of Oligotropha carboxidovorans (1995), J. Bacteriol., 177, 2197-2203.
[Dobbek 1999] Dobbek, H.; Gremer, L.; Meyer, O.; Huber, R. Crystal structure and mechanism of CO dehydrogenase, a molybdo iron-sulfur flavoprotein containing S-selanylcysteine (1999), Proc. Natl. Acad. Sci. USA, 96, 8884-8889.
[Dobbek 2001] Dobbek, H.; Svetlitchnyi, V.; Gremer, L.; Huber, R.; Meyer, O. Crystal structure of a carbon monoxide dehydrogenase reveals a [Ni-4Fe-5S] cluster (2001), Science, 293, 1281-1285.
[Craft 2002] Craft, J.L.; Ludden, P.W.; Brunold, T.C. Spectroscopic Studies of Nickel-deficient Carbon Monoxide Dehydrogenase from Rhodospirillum rubrum: Nature of the Iron-Sulfur Clusters (2002), Biochemistry, 41, 1681-1688.
[Feng 2004a] Feng, J.; Lindahl, P.A. Carbon monoxide dehydrogenase from Rhodospirillum rubrum: effect of redox potential on catalysis (2004), Biochemistry, 43, 1552-1559.
[Soboh 2002] Soboh, B.; Linder, D.; Hedderich, R. Purification and catalytic properties of a CO-oxidizing:H2-evolving enzyme complex from Carboxydothermus hydrogenoformans (2002), Eur. J. Biochem., 269, 5712-5721.
[Dobbek 2004] Dobbek, H.; Svetlitchnyi, V.; Liss, J.; Meyer, O. Carbon monoxide induced decomposition of the active site [Ni-4Fe-5S] cluster of CO dehydrogenase (2004), J. Am. Chem. Soc., 126, 5382-5387.
[Feng 2004b] Feng, J.; Lindahl, P.A. Effect of sodium sulfide on Ni-containing carbon monoxide dehydrogenases (2004), J. Am. Chem. Soc., 126, 9094-9100.
[Heo 2002] Heo, J.; Skjeldal, L.; Staples, C.R.; Ludden, P.W. Carbon monoxide dehydrogenase from Rhodospirillum rubrum produces formate (2002), J. Biol. Inorg. Chem., 7, 810-814.
[Dobbek 2002] Dobbek, H.; Gremer, L.; Kiefersauer, R.; Huber, R.; Meyer, O. Catalysis at a dinuclear [CuSMo(==O)OH] cluster in a CO dehydrogenase resolved at 1.1-A resolution (2002), Proc. Natl. Acad. Sci. USA, 99, 15971-15976.
[Singer 2006] Singer, S.W.; Hirst, M.B.; Ludden, P.W. CO-dependent H2 evolution by Rhodospirillum rubrum: role of CODH:CooF complex (2006), Biochim. Biophys. Acta, 1757, 1582-1591.
[Jeon 2005] Jeon, W.B.; Singer, S.W.; Ludden, P.W.; Rubio, L.M. New insights into the mechanism of nickel insertion into carbon monoxide dehydrogenase: analysis of Rhodospirillum rubrum carbon monoxide dehydrogenase variants with substituted ligands to the [Fe3S4] portion of the active-site C-cluster (2005), J. Biol. Inorg. Chem., 10, 903-912.
[Lindahl 2008] Lindahl, P.A. Implications of a carboxylate-bound C-cluster structure of carbon monoxide dehydrogenase (2008), Angew. Chem., 47, 4054-4056.
[Seravalli 2008a] Seravalli, J.; Ragsdale, S.W. 13C NMR characterization of an exchange reaction between CO and CO2 catalyzed by carbon monoxide dehydrogenase (2008), Biochemistry, 47, 6770-6781.
[Ha 2007] Ha, S.W.; Korbas, M.; Klepsch, M.; Meyer-Klaucke, W.; Meyer, O.; Svetlitchnyi, V. Interaction of potassium cyanide with the [Ni-4Fe-5S] active site cluster of CO dehydrogenase from Carboxydothermus hydrogenoformans (2007), J. Biol. Chem., 282, 10639-10646.
[Jeoung 2007] Jeoung, J.H.; Dobbek, H. Carbon dioxide activation at the Ni,Fe-cluster of anaerobic carbon monoxide dehydrogenase (2007), Science, 318, 1461-1464.
[Groysman 2010] Groysman, S.; Majumdar, A.; Zheng, S.; Holm, R. Reactions of monodithiolene tungsten(VI) sulfido complexes with copper(I) in relation to the structure of the active site of carbon monoxide dehydrogenase (2010), Inorg. Chem., 49, 1082-1089.
[Jeoung 2009] Jeoung, J.; Dobbek, H. Structural basis of cyanide inhibition of Ni, Fe-containing carbon monoxide dehydrogenase (2009), J. Am. Chem. Soc., 131, 9922-9923.
[Jeoung 2010] Jeoung, J.H.; Giese, T.; Gruenwald, M.; Dobbek, H. Crystal structure of the ATP-dependent maturation factor of Ni,Fe-containing carbon monoxide dehydrogenases (2010), J. Mol. Biol., 396, 1165-1179.
[Inoue 2011] Inoue, T.; Yoshida, T.; Wada, K.; Daifuku, T.; Fukuyama, K.; Sako, Y. A simple, large-scale overexpression method of deriving carbon monoxide dehydrogenase II from thermophilic bacterium Carboxydothermus hydrogenoformans (2011), Biosci. Biotechnol. Biochem., 75, 1392-1394.
[Wilcoxen 2011] Wilcoxen, J.; Snider, S.; Hille, R.; J. Am. Chem. Soc. 133, 12934-12936 (2011) Substitution of silver for copper in the binuclear Mo/Cu center of carbon monoxide dehydrogenase from Oligotropha carboxidovorans
[Zhang 2010] Zhang, B.; Hemann, C.F.; Hille, R. Kinetic and spectroscopic studies of the molybdenum-copper CO dehydrogenase from Oligotropha carboxidovorans (2010), J. Biol. Chem., 285, 12571-12578.
[Krzycki 1984] Krzycki, J.A.; Zeikus, J.G. Characterization and purification of carbon monoxide dehydrogenase from Methanosarcina barkeri (1984), J. Bacteriol., 158, 231-237.
[Krzycki 1989] Krzycki, J.A.; Mortenson, L.E.; Prince, R.C. Paramagnetic centers of carbon monoxide dehydrogenase from aceticlastic Methanosarcina barkeri (1989), J. Biol. Chem., 264, 7217-7221.
[Majumdar 2014] Majumdar, A. Bioinorganic modeling chemistry of carbon monoxide dehydrogenases: description of model complexes, current status and possible future scopes (2014), Dalton Trans., 43, 12135-12145.